Organism: Pseudomonas paraeruginosa PA7
EC: 6.3.1.5
Copies in the complex: 2

Reactions catalysed
Nicotinic acid adenine dinucleotide + Adenosine triphosphate + Ammonium => Hydrogen Ion + Adenosine monophosphate + Pyrophosphate + NAD
Nicotinic acid adenine dinucleotide + Water + L-Glutamine + Adenosine triphosphate => Hydrogen Ion + Adenosine monophosphate + Pyrophosphate + L-Glutamic acid + NAD

Function
Catalyzes the ATP-dependent amidation of deamido-NAD to form NAD. Uses ammonia as a nitrogen source.

Enzyme or complex: NAD synthetase, NH3-dependent (NH(3)-dependent NAD(+) synthetase, nadE, UniProt A6VD32)